bond, james bond (Drosophila melanogaster)
==========================================

Lipid-related gene in the LIPID MAPS Proteome Database (LMP008914). Gene ID 42657. UniProt Q9VCY7.

Synonyms: CG6921; Dmel\CG6921; James bond
Map Location: 94B4-94B4
Catalytic Activity: A very-long-chain acyl-CoA + malonyl-CoA = CoA + a very-long-chain 3-oxoacyl-CoA + CO(2).
Similarity: Belongs to the ELO family.
GO function: fatty acid elongase activity (IGI)
GO process: actomyosin contractile ring assembly (IMP); fatty acid elongation (IGI); male meiosis cytokinesis (IMP); meiosis I cytokinesis (IMP); meiosis II cytokinesis (IMP); meiotic spindle organization (IMP); spindle assembly (IMP); very long-chain fatty acid biosynthetic process (IGI)
GO component: integral component of membrane (ISM)
Domains: ELO family